MNXR201027: reaction in the MetaNetX namespace

Reaction: AH2 (MNXM1105763) + chloroethene (MNXM732238) = A (MNXM35) + chloride (MNXM735978) + ethene (MNXM740127)
Not balanced or not checked.

The same reaction in each source database:
- Rhea 68004: chloroethene + AH2 = ethene + chloride + A + H(+)
